superpathway of tetrathionate reduction (Salmonella typhimurium)

Source: MetaCyc pathway diagram

Identifier: PWY-5360

Processes:
1. A + 3 H2O + a [DsrC]-trisulfide => A(H2) + sulfite + 2 H+ + a [DsrC protein]-dithiol
   catalysed by: dissimilatory sulfite reductase (AsrB, AsrA); dissimilatory sulfite reductase (DsrB, DsrA); dissimilatory sulfite reductase
2. 2 H+ [outer membrane-bounded periplasmic space] + A(H2) + tetrathionate [outer membrane-bounded periplasmic space] => A + 2 H+ + 2 thiosulfate [outer membrane-bounded periplasmic space]
   catalysed by: tetrathionate reductase (TtrC, TtrA, TtrB) (needs or is activated by a [4Fe-4S] iron-sulfur cluster [cell outer membrane], guanylyl molybdenum cofactor [cell outer membrane]); Otr [outer membrane-bounded periplasmic space]; TsdA
3. MQH2 + thiosulfate => hydrogen sulfide + MQ + sulfite + H+
4. a [DsrC]-trisulfide + 2 an electron-transfer quinol => hydrogen sulfide + 2 an electron-transfer quinone + a [DsrC protein]-dithiol
   catalysed by: DsrK
